Enzyme: 2-oxoglutarate carboxylase
EC 6.4.1.7
Class: Ligases > Forming carbon-carbon bonds > Ligases that form carbon-carbon bonds (only sub-subclass identified to date)
Also called: oxalosuccinate synthetase; carboxylating factor for ICDH (incorrect); CFI; OGC

## Reaction
ATP + 2-oxoglutarate + HCO3- = ADP + phosphate + oxalosuccinate

## Reactions in KEGG
ATP + 2-Oxoglutarate + HCO3- <=> ADP + Orthophosphate + Oxalosuccinate (R08201)

## Substrates
ATP; 2-oxoglutarate; HCO3-

## Products
ADP; phosphate; oxalosuccinate

## Comment
A biotin-containing enzyme that requires Mg2+ for activity. It was originally thought [1] that this enzyme was a promoting factor for the carboxylation of 2-oxoglutarate by EC 1.1.1.41, isocitrate dehydrogenase (NAD+), but this has since been disproved [2]. The product of the reaction is unstable and is quickly converted into isocitrate by the action of EC 1.1.1.41 [2].

## Orthologs
2-oxoglutarate carboxylase large subunit (cfiA, K20140)
2-oxoglutarate carboxylase small subunit (cfiB, K20141)

## History
EC 6.4.1.7 created 2006

## References
Aoshima M et al. A novel biotin protein required for reductive carboxylation of 2-oxoglutarate by isocitrate dehydrogenase in Hydrogenobacter thermophilus TK-6. Mol Microbiol 51:791-8 (2004) PMID:14731279
Aoshima M and Igarashi Y. A novel oxalosuccinate-forming enzyme involved in the reductive carboxylation of 2-oxoglutarate in Hydrogenobacter thermophilus TK-6. Mol Microbiol 62:748-59 (2006) PMID:17076668
